Reaction: UDPglucose + Cyanidin 3-O-glucoside <-> UDP + Cyanin (SABIO-RK)
MetaNetX Reaction: MNXR172229

Perilla frutescens: anthocyanidin 3-O-glucoside 5-O-glucosyltransferase (EC 2.4.1.298).
  UDPglucose + Cyanidin 3-O-glucoside => Cyanin + UDP; rate law Michaelis-Menten; recombinant; pH 8.5, 30 °C; concentration(unknown compound) 1 mg/ml, concentration(UDPglucose) 0.001 M, concentration(Cyanidin 3-O-glucoside) 0 to 0.00025 M, Km(Cyanidin 3-O-glucoside) 3.14e-05 M
  UDPglucose + Cyanidin 3-O-glucoside => UDP + Cyanin; rate law Michaelis-Menten; recombinant; pH 8.5, 30 °C; Km(UDPglucose) 0.00094 M, concentration(UDPglucose) 0 to 0.001 M, concentration(Cyanidin 3-O-glucoside) 0.0002 to 0.00025 M, concentration(unknown compound) 1 mg/ml
Also curated for: Perilla frutescens EC 2.4.1.298 anthocyanidin 3-O-glucoside 5-O-glucosyltransferase (PMID 10066805).